Left side:
- N(4)-(alpha-D-Man-(1->2)-alpha-D-Man-(1->3)-[alpha-D-Man-(1->2)-alpha-D-Man-(1->3)-[alpha-D-Man-(1->6)]-alpha-D-Man-(1->6)]-beta-D-Man-(1->4)-beta-D-GlcNAc-(1->4)-beta-D-GlcNAc)-L-asparaginyl-[protein] (N-glucan mannose isomer 7A1,2,3B2): GENERIC:14360; reactive part N(4)-(alpha-D-Man-(1->2)-alpha-D-Man-(1->3)-[alpha-D-Man-(1->2)-alpha-D-Man-(1->3)-[alpha-D-Man-(1->6)]-alpha-D-Man-(1->6)]-beta-D-Man-(1->4)-beta-D-GlcNAc-(1->4)-beta-D-GlcNAc)-L-Asn residue (CHEBI:139497)
- H2O [water]: CHEBI:15377; formula H2O, charge 0; SMILES O
Right side:
- N(4)-(alpha-D-Man-(1->3)-[alpha-D-Man-(1->2)-alpha-D-Man-(1->3)-[alpha-D-Man-(1->6)]-alpha-D-Man-(1->6)]-beta-D-Man-(1->4)-beta-D-GlcNAc-(1->4)-beta-D-GlcNAc)-L-asparaginyl-[protein] (N-glucan mannose isomer 6A1,2B2): GENERIC:14364; reactive part N(4)-(alpha-D-Man-(1->3)-[alpha-D-Man-(1->2)-alpha-D-Man-(1->3)-[alpha-D-Man-(1->6)]-alpha-D-Man-(1->6)]-beta-D-Man-(1->4)-beta-D-GlcNAc-(1->4)-beta-D-GlcNAc)-L-Asn residue (CHEBI:139498)
- beta-D-mannose [β-D-mannose]: CHEBI:28563; formula C6H12O6, charge 0; SMILES OC[C@H]1O[C@@H](O)[C@@H](O)[C@@H](O)[C@@H]1O
Reaction SMILES (left to right): *N[C@@H](CC(=O)N[C@@H]1O[C@H](CO)[C@@H](O[C@@H]2O[C@H](CO)[C@@H](O[C@@H]3O[C@H](CO[C@H]4O[C@H](CO[C@H]5O[C@H](CO)[C@@H](O)[C@H](O)[C@@H]5O)[C@@H](O)[C@H](O[C@H]5O[C@H](CO)[C@@H](O)[C@H](O)[C@@H]5O[C@H]5O[C@H](CO)[C@@H](O)[C@H](O)[C@@H]5O)[C@@H]4O)[C@@H](O)[C@H](O[C@H]4O[C@H](CO)[C@@H](O)[C@H](O)[C@@H]4O[C@H]4O[C@H](CO)[C@@H](O)[C@H](O)[C@@H]4O)[C@@H]3O)[C@H](O)[C@H]2NC(C)=O)[C@H](O)[C@H]1NC(C)=O)C(*)=O.[H]O[H]>>*N[C@@H](CC(=O)N[C@@H]1O[C@H](CO)[C@@H](O[C@@H]2O[C@H](CO)[C@@H](O[C@@H]3O[C@H](CO[C@H]4O[C@H](CO[C@H]5O[C@H](CO)[C@@H](O)[C@H](O)[C@@H]5O)[C@@H](O)[C@H](O[C@H]5O[C@H](CO)[C@@H](O)[C@H](O)[C@@H]5O[C@H]5O[C@H](CO)[C@@H](O)[C@H](O)[C@@H]5O)[C@@H]4O)[C@@H](O)[C@H](O[C@H]4O[C@H](CO)[C@@H](O)[C@H](O)[C@@H]4O)[C@@H]3O)[C@H](O)[C@H]2NC(C)=O)[C@H](O)[C@H]1NC(C)=O)C(*)=O.OC[C@H]1O[C@@H](O)[C@@H](O)[C@@H](O)[C@@H]1O
Status: approved, chemically balanced.

Literature: PMID:9592125, PMID:10915796, PMID:9719679, PMID:19181540, PMID:500665, PMID:7061502, PMID:7588811

These participants make up RHEA:56020: N(4)-(alpha-D-Man-(1->2)-alpha-D-Man-(1->3)-[alpha-D-Man-(1->2)-alpha-D-Man-(1->3)-[alpha-D-Man-(1->6)]-alpha-D-Man-(1->6)]-beta-D-Man-(1->4)-beta-D-GlcNAc-(1->4)-beta-D-GlcNAc)-L-asparaginyl-[protein] (N-glucan mannose isomer 7A1,2,3B2) + H2O = N(4)-(alpha-D-Man-(1->3)-[alpha-D-Man-(1->2)-alpha-D-Man-(1->3)-[alpha-D-Man-(1->6)]-alpha-D-Man-(1->6)]-beta-D-Man-(1->4)-beta-D-GlcNAc-(1->4)-beta-D-GlcNAc)-L-asparaginyl-[protein] (N-glucan mannose isomer 6A1,2B2) + beta-D-mannose
Cross-references: MetaCyc RXN-18920
Comment: RHEA:56020 part-of RHEA:56008
